Castasterone (cpd14530) in ModelSEED biochemistry

formula C28H48O5, charge 0, mass 464.0; SMILES CC(C)[C@H](C)[C@@H](O)[C@H](O)[C@@H](C)[C@H]1CC[C@H]2[C@@H]3CC(=O)[C@H]4C[C@H](O)[C@H](O)C[C@]4(C)[C@H]3CC[C@]12C; InChIKey VYUIKSFYFRVQLF-YLNAYWRASA-N

Synonyms: (22R,23R)-2alpha,3alpha,22,23-tetrahydroxy-5alpha-campestan-6-one; (2alpha,3alpha,5alpha,22R,23R,24S)-2,3,22,23-tetrahydroxyergostan-6-one; CS

KEGG C15794; MetaCyc CPD-634; ChEBI 23051

Formed in:
- 6alpha-Hydroxy-castasterone => 2 H+ + Castasterone (rxn07284, EC 1.14.-.-)
- O2 + AH2 + Typhasterol <=> H2O + A + Castasterone (rxn07302)
- O2 + Typhasterol + Donor-H2 <=> H2O + Castasterone + Acceptor (rxn24256, EC 1.14.-.-)
- O2 + Reduced flavoprotein + 6alpha-Hydroxy-castasterone <=> 2 H2O + Oxidized flavoprotein + Castasterone (rxn39809)
- 2 O2 + 2 Reduced flavoprotein + 6-Deoxocastasterone <=> 3 H2O + 2 Oxidized flavoprotein + Castasterone (rxn40412)
- O2 + 6alpha-Hydroxy-castasterone + Reduced flavin <=> 2 H2O + H+ + Flavin + Castasterone (rxn40815)
- O2 + Typhasterol + Reduced flavin <=> H2O + H+ + Flavin + Castasterone (rxn41315)
- O2 + 6alpha-Hydroxy-castasterone + reduced [NADPH--hemoprotein reductase] <=> 2 H2O + H+ + Castasterone + oxidized [NADPH--hemoprotein reductase] (rxn56806)
- 2 O2 + 6-Deoxocastasterone + 2 reduced [NADPH--hemoprotein reductase] <=> 3 H2O + 2 H+ + Castasterone + 2 oxidized [NADPH--hemoprotein reductase] (rxn56838)
- 2 O2 + 6-Deoxocastasterone + 2 Reduced flavin <=> 3 H2O + 2 H+ + 2 Flavin + Castasterone (rxn58599)
Consumed in:
- Castasterone => Brassinolide (rxn07303, EC 1.14.-.-)
- Castasterone => 26-Hydroxycastasterone (rxn16605, EC 1.14.-.-)
- 3-phosphoadenylylsulfate + Castasterone <=> Adenosine 3-5-bisphosphate + Castasterone-Sulfates (rxn21174)
- O2 + Castasterone + Donor-H2 <=> H2O + 26-Hydroxycastasterone + Acceptor (rxn21921)
- NADPH + O2 + H+ + Castasterone => H2O + NADP + Brassinolide (rxn24258, EC 1.14.13.-)
- Castasterone + UDP-GLUCOSE <=> UDP + H+ + castasterone-23-O-glucoside (rxn27092, EC 2.4.1.-)
- NADPH + O2 + Castasterone => NADP + Brassinolide (rxn30886)
- UDP-glucose + Castasterone <=> UDP + H+ + castasterone-23-O-glucoside (rxn37545, EC 2.4.1.-)
- 3-phosphoadenylylsulfate + Castasterone <=> Adenosine 3-5-bisphosphate + H+ + castasterone 22-O-sulfate (rxn43268)
- O2 + Castasterone + Reduced flavin <=> H2O + H+ + Flavin + 26-Hydroxycastasterone (rxn46580)
- O2 + Castasterone + Reduced flavin <=> H2O + H+ + Brassinolide + Flavin (rxn47541)
- O2 + Castasterone + reduced [NADPH--hemoprotein reductase] <=> H2O + H+ + Brassinolide + oxidized [NADPH--hemoprotein reductase] (rxn56814)